Glycolysis/Gluconeogenesis/Entner-Doudoroff pathway in Plasmodium berghei
Subsystem of iAM_Pb448, a genome-scale metabolic model of Plasmodium berghei. It holds 1 reaction and 1 gene.
The model file names no subsystems; reactions are grouped by the subsystem or pathway that their identifiers have in BiGG, VMH, KEGG or MetaCyc, so a group may be only a fragment of its pathway.

- ADP + H+ + Phosphoenolpyruvate -> ATP + Pyruvate in the chloroplast. Pyruvate kinase, chloroplast (EC 2.7.1.40), encoded by PBANKA_052000.